Pathway figure: Human Umbilical Cord Mesenchymal Stem Cell-Derived Exosomes Improve Ovarian Function and Proliferation of Premature Ovarian Insufficiency by Regulating the Hippo Signaling Pathway
Paper: Human Umbilical Cord Mesenchymal Stem Cell-Derived Exosomes Improve Ovarian Function and Proliferation of Premature Ovarian Insufficiency by Regulating the Hippo Signaling Pathway. Zhongkang Li, et al. Front Endocrinol (Lausanne). 2021;12:711902. PMC8397419, F8
Possible Homo sapiens genes, matched automatically to the figure's text: MSC, MST1, LATS1, LATS2
Possible Mus musculus genes, matched automatically to the figure's text: Msc, Mst1, Lats1, Lats2

Caption: Model for how hUCMSC-Exos increase ovarian cells proliferation by regulating the Hippo pathway. In brief, after phagocytosis by ovarian cells, exosomes regulated key molecules of the Hippo through the non-coding RNA and other molecules that they convey to cells, thereby regulating the Hippo pathway and promoting cell proliferation.
